Reactions and enzymes of one metabolic pathway
1. THF-polyglutamate + (n-1) H2O <=> Tetrahydrofolate + (n-1) L-Glutamate
   enzyme: folate gamma-glutamyl hydrolase (EC 3.4.19.9) [Homo sapiens GGH; Mus musculus Ggh; Arabidopsis thaliana GGH1, GGH2, GGH3]
   note: natural substrates
   ids: KEGG R04242; MetaCyc RXN-3741
Gene names in square brackets are Swiss-Prot proteins with that EC number.

Pathway: glutamate removal from folates (MetaCyc pathway; reactions matched in BKMS-react)